SAMM50 (Homo sapiens): relations recorded in Comparative Toxicogenomics Database
Gene-to-gene relations here were derived automatically, often by joining two papers through a shared chemical. They need not mean that one gene acts on the other.

SAMM50 is affected by 5-aza-2'-deoxycytidine [PMID 23300844]; Aflatoxin B2 alpha [PMID 30157460]; Bisphenol B [PMID 34186270]; CGP 52608 [PMID 28238834]; FR900359 [PMID 37730182]; N(alpha)-methyl-L-tryptophan [PMID 31054353]; Resveratrol [PMID 23557933]; Selenium [PMID 19244175]; Vitamin E [PMID 19244175]; aflatoxin B1 [PMID 30157460]; all-trans-retinoic acid [PMID 33167477]; benzo[a]pyrene [PMID 27901495, 30157460]; benzo[e]pyrene [PMID 30157460]; bisphenol A [PMID 37567409]; cisplatin [PMID 23300844, 27392435]; copper(II) sulfate [PMID 19549813]; cyclosporin A [PMID 20106945, 25562108]; hydralazine [PMID 17183730]; isotretinoin [PMID 20436886]; ivermectin [PMID 32959892]; lead(0) [PMID 19921347]; methapyrilene [PMID 30157460]; paracetamol [PMID 21420995, 29067470]; permethrin [PMID 37047231]; sunitinib [PMID 31533062].
SAMM50 is affected by thapsigargin [PMID 22378314]; tunicamycin [PMID 22378314]; valproic acid [PMID 17183730, 23179753, 29501571].
SAMM50 is in a complex with RORA.